Cytosine (cpd00307) in ModelSEED biochemistry

formula C4H5N3O, charge 0, mass 111.0; SMILES Nc1cc[nH]c(=O)n1; InChIKey OPTASPLRGRRNAP-UHFFFAOYSA-N

Synonyms: 4-amino-2(1H)-pyrimidinone; 4-amino-2-hydroxypyrimidine; 4-amino-2-oxo-1,2-dihydropyrimidine; 4-aminopyrimidin-2(1H)-one; Cyt; Cytosin; Zytosin

KEGG C00380; MetaCyc CYTOSINE; ChEBI 16040; BiGG csn

Formed in:
- H2O + CMP <=> ribose-5-phosphate + Cytosine (rxn00362, EC 3.2.2.10)
- H2O + Cytidine <=> D-Ribose + Cytosine (rxn01541, EC 3.2.2.3, 3.2.2.8)
- Phosphate + Cytidine <=> Cytosine + Ribose 1-phosphate (rxn01648, EC 2.4.2.2)
- H+ [outside] + Cytosine [outside] <=> H+ [inside] + Cytosine [inside] (rxn05527)
- Cytosine [inside] <=> Cytosine [outside] (rxn08267)
- Phosphate + Deoxycytidine => Cytosine + Ribose 1-phosphate (rxn11259)
- H+ [outside] + Cytosine [third compartment] <=> H+ [inside] + Cytosine [inside] (rxn12428)
- H2O + CMP <=> Cytosine + alpha-D-Ribose 5-phosphate (rxn15049, EC 3.2.2.10)
- H2O + Cytidine <=> Cytosine + beta-D-Ribofuranose (rxn15306, EC 3.2.2.-, 3.2.2.8)
- H2O + Cytidine <=> Cytosine + RIBOSE (rxn26065, EC 3.2.2.-)
- O2 + 2-Oxoglutarate + N3-methylcytosine => CO2 + Succinate + Formaldehyde + Cytosine (rxn26486, EC 1.14.11.33)
- Phosphate + CMP <=> Cytosine + Ribose 1,5-bisphosphate (rxn40917, EC 2.4.2.57)
- H2O + N(4)-acetylcytosine <=> Acetate + H+ + Cytosine (rxn55366)
Consumed in:
- H2O + H+ + Cytosine => NH3 + Uracil (rxn00717, EC 3.5.4.1)
- S-Adenosyl-L-methionine + Cytosine <=> S-Adenosyl-homocysteine + H+ + 5-Methylcytosine (rxn09888, EC 2.1.1.37)
- UDPglucuronate + Cytosine <=> UDP + H+ + cytosyl-beta-D-glucuronate (rxn41538)